# LtbR regulon

Organism: Streptomyces coelicolor A3(2)
Source: RegPrecise 3
Regulator type: Transcription factor
Regulation mode: repressor
Size: 3 genes in 2 operons
Method: comparative genomics reconstruction; positions are relative to the first gene's start codon

Regulated operons:
- ltbR. Site: CGTTTCACAGAGTGAGACG at -32 (score 6.8). Genes: ltbR (SCO5552): Leucine and tryptophan biosynthesis transcriptional regulator LtbR, IclR family.
- leuC-leuD. Site: CGTCTCACTCTGTGAAACG at -184 (score 6.8). Genes: leuC (SCO5553): 3-isopropylmalate dehydratase large subunit (EC 4.2.1.33); leuD (SCO5554): 3-isopropylmalate dehydratase small subunit (EC 4.2.1.33).

Biological process: Leucine biosynthesis
Regulator family: IclR
Regulator locus tag: SCO5552
Regulog: LtbR - Streptomycetaceae
